Relations of Homo sapiens JCAD in Comparative Toxicogenomics Database, through Pathway Commons
This database curates links between chemicals and genes. Its gene-to-gene pairs are inferred by rule, often only because both genes are linked to the same chemical, so the cited papers may not show a direct effect.

JCAD has its expression controlled by NOG [PMID 27188386]; TGFB1 [PMID 30165855].
JCAD is affected by 17beta-estradiol [PMID 30165855, 31614463]; 2,3,7,8-tetrachlorodibenzodioxine [PMID 19684285, 21215274, 33387578]; 3-Nitrobenzanthrone [PMID 34036453]; Arsenic [PMID 25304211]; Copper [PMID 20971185]; FR900359 [PMID 37730182]; N(alpha)-methyl-L-tryptophan [PMID 31054353]; aflatoxin B1 [PMID 20106945, 22100608, 30157460]; all-trans-retinoic acid [PMID 21934132]; aristolochic acid A [PMID 33212167]; benzo[a]pyrene [PMID 27901495, 32234424, 32417428]; bis(2-ethylhexyl) phthalate [PMID 31163220]; cisplatin [PMID 27392435]; dorsomorphin [PMID 27188386]; doxorubicin [PMID 29803840]; entinostat [PMID 26272509, 27188386]; nickel atom [PMID 25583101]; panobinostat [PMID 26272509, 27188386]; sunitinib [PMID 31533062]; trichostatin A [PMID 24935251, 26272509, 27188386]; valproic acid [PMID 23179753, 24383497, 25192806, 26272509, 27188386, 28001369 and 1 more]; vorinostat [PMID 26272509, 27188386].